Histidinol-phosphate aminotransferase (hisC, b2021, UniProt P06986); also called Imidazole acetol-phosphate transaminase, HPAT, HspAT

Organism: Escherichia coli K-12 MG1655
EC: 2.6.1.9
General function: Involved in transferase activity
Specific function: L-histidinol phosphate + 2-oxoglutarate = 3- (imidazol-4-yl)-2-oxopropyl phosphate + L-glutamate

Metabolites:
4-Hydroxyphenylpyruvic acid; alpha-Ketoglutarate; Histidinol phosphate; Imidazole acetol-phosphate; L-Glutamate; L-histidinol-phosphate; L-Phenylalanine; L-Tyrosine; Oxoglutaric acid; Phenylpyruvic acid

Gene Ontology:
Function: binding; catalytic activity; cofactor binding; histidinol-phosphate transaminase activity; pyridoxal phosphate binding; transaminase activity; transferase activity; transferase activity, transferring nitrogenous groups
Process: biosynthetic process; cellular amino acid and derivative metabolic process; cellular amino acid metabolic process; cellular metabolic process; histidine biosynthetic process; histidine family amino acid metabolic process; histidine metabolic process; metabolic process

References:
PMID 9278503, PMID 3062174, PMID 2999081, PMID 11294630, PMID 16738553, PMID 9097040, PMID 8201624, PMID 11518529